Sucralfate
Homo sapiens, Comparative Toxicogenomics Database, MeSH D013392

Interactions in context:
- [Famotidine co-treated with Sucralfate] results in increased expression of FGF2 mRNA (PMID 17717918)
- [Famotidine co-treated with Sucralfate] results in decreased expression of IL1B mRNA (PMID 17717918)
